Malonyl-CoA biosynthesis in Saccharomyces cerevisiae (strain YJM789) (Baker's yeast)

Class: Lipid metabolism

Sub-pathway: malonyl-CoA from acetyl-CoA
Step 1 of 1: Acetyl-CoA carboxylase, mitochondrial, gene HFA1, UniProt A6ZMR9, EC 6.4.1.2, 6.3.4.14
  hydrogencarbonate + acetyl-CoA + ATP = malonyl-CoA + ADP + phosphate + H(+) [RHEA:11308]
  N(6)-biotinyl-L-lysyl-[protein] + hydrogencarbonate + ATP = N(6)-carboxybiotinyl-L-lysyl-[protein] + ADP + phosphate + H(+) [RHEA:13501]
  Cofactors: biotin
  Location: Mitochondrion
  Function: Catalyzes the rate-limiting reaction in the mitochondrial fatty acid synthesis (FAS) type II pathway. Responsible for the production of the mitochondrial malonyl-CoA, used for the biosynthesis of the cofactor lipoic acid. This protein carries three functions: biotin carboxyl carrier protein, biotin carboxylase, and carboxyltransferase (By similarity).
